ModelSEED biochemistry: reactions without an EC number (Primary Database) (part 19 of 108)

21104 reactions.

dTDP-alpha-D-desosamine + L-Oleandrosyl-oleandolide <=> H+ + dTDP + Romicil
  unnamed reaction, rxn39725; dG'0 -4.8 +/- 0.7 kcal/mol (eQuilibrator); KEGG R06457; MetaCyc RXN-12803
dTDP-alpha-D-desosamine + Narbonolide <=> H+ + dTDP + Narbomycin
  dTDP-3-dimethylamino-3,4,6-trideoxy-alpha-D-glucopyranose:narbonolide 3-dimethylamino-4,6-dideoxy-alpha-D-glucosyltransferase, rxn39727; dG'0 -4.7 +/- 0.7 kcal/mol (eQuilibrator); KEGG R06461; MetaCyc RXN-15102
H2O + H+ + Dihydroceramide <=> Sphinganine + Fatty acid
  N-acylsphingosine amidohydrolase, rxn39729; KEGG R06518
H2O + H+ + Ceramide II <=> Phytosphingosine + Fatty acid
  Phytoceramide amidohydrolase, rxn39730; KEGG R06528
NADPH + O2 + 2 H+ + Kaempferol => H2O + NADP + Quercetin
  kaempferol,NADPH:oxygen oxidoreductase (3'-hydroxylating), rxn39731; KEGG R06538
UDP-glucose + Cyanidin 3-O-(6-O-p-coumaroyl)glucoside => UDP + H+ + Shisonin
  UDP-alpha-D-glucose:cyanidin-3-O-(6-O-p-coumaroyl)glucoside 5-O-glucosyltransferase, rxn39732; KEGG R06547; MetaCyc RXN-8205
L-Glutamate + UDP-3-ketoglucose <=> 2-Oxoglutarate + UDP-kanosamine
  UDP-3-ketoglucose:L-glutamate aminotransferase, rxn39733; dG'0 6.6 +/- 0.6 kcal/mol (eQuilibrator); KEGG R06586
H2O + (GlcN)1(Ino-P)1 <=> 1,2-diacyl-sn-glycerol 3-phosphate + 6-(alpha-D-glucosaminyl)-1D-myo-inositol
  glycoprotein-phosphatidylinositol phosphatidohydrolase, rxn39735; KEGG R06623; not balanced as written (CPDFORMERROR)
Acetyl-CoA + 7 Malonyl-CoA + ACP <=> 7 CoA + 7 CO2 + 3,5,7,9,11,13,15-Heptaoxo-hexadecanoyl-[acp]
  unnamed reaction, rxn39739; KEGG R06635; not balanced as written (MI:C:-32/H:-46/N:-9/O:-23/P:-4/S:-1|CI:13)
7 Malonyl-CoA + Butyryl-CoA + ACP <=> 7 CoA + 7 CO2 + 3,5,7,9,11,13,15-Heptaoxo-octadecanoyl-[acp]
  unnamed reaction, rxn39740; KEGG R06637; not balanced as written (MI:C:-32/H:-46/N:-9/O:-23/P:-4/S:-1|CI:13)
8 Malonyl-CoA + Malonamoyl-CoA + ACP <=> 9 CoA + 8 CO2 + 18-Carbamoyl-3,5,7,9,11,13,15,17-octaoxo-octadecanoyl-[acp]
  unnamed reaction, rxn39741; KEGG R06641; not balanced as written (MI:C:-11/H:-13/N:-2/O:-7/P:-1|CI:10)
NADPH + H+ + 18-Carbamoyl-3,5,7,9,11,13,15,17-octaoxo-octadecanoyl-[acp] <=> NADP + 18-Carbamoyl-9-hydroxy-3,5,7,11,13,15,17-octaoxo-octadecanoyl-[acp]
  unnamed reaction, rxn39742; KEGG R06642
10 Malonyl-CoA + ACP <=> 10 CoA + 10 CO2 + 3,5,7,9,11,13,15,17,19-Nonaoxo-eicosanoyl-[acp]
  unnamed reaction, rxn39743; KEGG R06643; not balanced as written (MI:C:-11/H:-11/N:-2/O:-7/P:-1|CI:12)
9 Malonyl-CoA + Propionyl-CoA + ACP <=> 9 CoA + 9 CO2 + 3,5,7,9,11,13,15,17,19-Nonaoxo-henicosanoyl-[acp]
  unnamed reaction, rxn39744; KEGG R06644; not balanced as written (MI:C:-32/H:-44/N:-9/O:-23/P:-4/S:-1|CI:15)
9 Malonyl-CoA + Butyryl-CoA + ACP <=> 9 CoA + 9 CO2 + 3,5,7,9,11,13,15,17,19-Nonaoxo-docosanoyl-[acp]
  unnamed reaction, rxn39745; KEGG R06645; not balanced as written (MI:C:-32/H:-44/N:-9/O:-23/P:-4/S:-1|CI:15)
Jadomycin A => Jadomycin B
  unnamed reaction, rxn39746; KEGG R06670; not balanced as written (MI:C:6/H:10/O:3)
NADPH + H+ + Auraviketone <=> NADP + Auramycinone
  auramycinone:NADP+ 7-oxidoreductase, rxn39747; dG'0 -2.2 +/- 0.4 kcal/mol (eQuilibrator); KEGG R06677
O2 + H+ + 12-Deoxyaklanonic acid => H2O + Aklanonic acid
  unnamed reaction, rxn39748; KEGG R06679; MetaCyc RXN-14854; also called Tcm F1 monooxygenase
H+ + Methanol + D 788-1 => H2O + Rhodomycin D
  unnamed reaction, rxn39751; KEGG R06685; Rhea 40247, 40248, 40249, 40250
S-Adenosyl-L-methionine + 13-Deoxycarminomycin <=> S-Adenosyl-homocysteine + H+ + Feudomycin A
  S-adenosyl-L-methionine:13-deoxycarminomycin O-methyltransferase, rxn39752; KEGG R06687; MetaCyc RXN-14826
NADPH + O2 + H+ + Daunomycin => H2O + NADP + Adriamycin
  daunorubicin,NADPH:oxygen oxidoreductase (hydroxylating), rxn39755; KEGG R06690; MetaCyc RXN-14855; Rhea 15717, 15718, 15719, 15720
NADPH + O2 + H+ + 13-Deoxycarminomycin => H2O + NADP + 13-Dihydrocarminomycin
  13-deoxycarminomycin,NADPH:oxygen oxidoreductase (13-hydroxylating), rxn39756; KEGG R06691; MetaCyc RXN-16478
NADPH + O2 + H+ + 13-Dihydrocarminomycin => 2 H2O + NADP + Carminomycin
  13-dihydrocarminomycin,NADPH:oxygen oxidoreductase, rxn39757; KEGG R06692; MetaCyc RXN-16479
O2 + 5-Deoxodihydrokalafungin => H2O + Dihydrokalafungin
  unnamed reaction, rxn39759; KEGG R06696; MetaCyc RXN1A0-6318
2 DHK-OH => 7 H+ + Actinorhodin
  unnamed reaction, rxn39760; KEGG R06697; not balanced as written (CI:6)
S-Adenosyl-L-methionine + Tetracenomycin E <=> S-Adenosyl-homocysteine + Tetracenomycin A2
  S-adenosyl-L-methionine:tetracenomycin-E O-methyltransferase, rxn39762; KEGG R06703; MetaCyc RXN-15436; also called tcmP
2 NADPH + 2 O2 + 2 H+ + Tetracenomycin A2 => H2O + 2 NADP + Tetracenomycin C
  unnamed reaction, rxn39763; KEGG R06704; MetaCyc RXN-15434; Rhea 42820, 42821, 42822, 42823
S-Adenosyl-L-methionine + Premithramycin A3 <=> S-Adenosyl-homocysteine + H+ + Premithramycin A3
  S-adenosyl-L-methionine:premithramycin-A3' C-methyltransferase, rxn39764; KEGG R06719; MetaCyc RXN-13378
H2O + (GlcNAc)2(Man)9(Asn)1 <=> D-Mannose + (GlcNAc)2(Man)8(Asn)1
  alpha 1,2-mannosyloligosaccharide alpha-D-mannohydrolase, rxn39765; KEGG R06722; not balanced as written (CPDFORMERROR)
L-Phenylalanine => Tropate
  unnamed reaction, rxn39766; KEGG R06744; not balanced as written (MI:H:-2/N:-1/O:1|CI:-1)
Coumermycin D + 2 Pyrrole-2-carboxyl-[pcp] <=> Coumermycin
  unnamed reaction, rxn39767; KEGG R06768; not balanced as written (MI:C:2/H:2/R:-2/S:-2)
Novclobiocin 104 + Pyrrole-2-carboxyl-[pcp] <=> Clorobiocin
  unnamed reaction, rxn39768; KEGG R06775; not balanced as written (MI:C:1/H:1/R:-1/S:-1)
Chlorobiocic acid => 3-Dimethylallyl-4-hydroxybenzoate + 3-Amino-4,7-dihydroxy-8-chlorocoumarin
  unnamed reaction, rxn39769; KEGG R06776; not balanced as written (MI:H:-1/O:-1|CI:1)
ATP + 3-Amino-4,7-dihydroxycoumarin + 3-Methylpyrrole-2,4-dicarboxylic acid <=> PPi + AMP + 5-[[(4,7-Dihydroxy-2-oxo-2H-1-benzopyran-3-yl)amino]carbonyl]-4-methyl-1H-pyrrole-3-carboxylate
  unnamed reaction, rxn39770; KEGG R06777
ATP + 2 S-Adenosyl-L-methionine + 3-Amino-4,7-dihydroxycoumarin + 5-[[(4,7-Dihydroxy-2-oxo-2H-1-benzopyran-3-yl)amino]carbonyl]-4-methyl-1H-pyrrole-3-carboxylate => PPi + AMP + 2 S-Adenosyl-homocysteine + 2 H+ + Coumermic acid
  unnamed reaction, rxn39771; KEGG R06778
Phenylacetic acid => 4-Hydroxyphenylacetate
  unnamed reaction, rxn39772; KEGG R06790; not balanced as written (MI:O:1)
Phenylacetic acid => 3-Hydroxyphenylacetate
  unnamed reaction, rxn39773; KEGG R06791; not balanced as written (MI:O:1)
UDP-galactose + Kaempferol => UDP + H+ + Trifolin
  UDP-alpha-D-galactose:kaempferol 3-O-beta-D-galactosyltransferase, rxn39775; dG'0 -17.8 +/- 0.6 kcal/mol (eQuilibrator); KEGG R06808
UDP-6-sulfoquinovose + 1,2-Diacyl-sn-glycerol <=> UDP + H+ + SQDG
  UDP-sulfoquinovose:diacylglycerol alpha-D-sulfoquinovosyltransferase, rxn39776; KEGG R06867
2 Bisphenol A => 4-Methyl-2,4-bis-(p-hydroxyphenyl)pent-1-ene
  unnamed reaction, rxn39777; KEGG R06880; not balanced as written (MI:C:-12/H:-12/O:-2)
2,2-Bis(4-hydroxyphenyl)-1-propanol => 2,2-Bis(4-hydroxyphenyl)-propanoic acid
  unnamed reaction, rxn39778; KEGG R06887; not balanced as written (MI:H:-3/O:1|CI:-1)
2,3-Bis(4-hydroxyphenyl)-1,2-propanediol => 4-Hydroxybenzoate + 4-Hydroxyphenacyl alcohol
  unnamed reaction, rxn39779; KEGG R06889; not balanced as written (MI:H:-3/O:2|CI:-1)
NADPH + O2 + H+ + 4'-Hydroxyacetophenone => H2O + NADP + 4-Hydroxyphenyl acetate
  (4-hydroxyphenyl)ethan-1-one,NADPH:oxygen oxidoreductase (ester-forming), rxn39780; KEGG R06892; MetaCyc RXN-13129; Rhea 22916, 22917, 22918, 22919
H2O + 4-Hydroxyphenyl acetate => Acetate + H+ + Quinol
  aryl-ester hydrolase, rxn39781; dG'0 -13.5 +/- 0.8 kcal/mol (eQuilibrator); KEGG R06893; MetaCyc RXN-13126; Rhea 47384, 47385, 47386, 47387
O2 + FADH2 + 2-Naphthoic acid => H2O + FAD + 1-Hydroxy-2-naphthoate
  unnamed reaction, rxn39782; KEGG R06902
GDP-mannose + (GlcNAc)2(Man)9(Asn)1 <=> GDP + (GlcNAc)2(Man)8(Asn)1
  GDP-mannose:N-linked oligosaccharide alpha-1,6-D-mannosyltransferase, rxn39783; KEGG R06986; not balanced as written (CPDFORMERROR)
Acetyl-CoA + Demethyl-desacetyl-rifamycin SV <=> CoA + 27-O-Demethyl-rifamycin SV
  unnamed reaction, rxn39784; KEGG R06997; MetaCyc RXN-9610
2 NADPH + 2 O2 + H+ + Trichloroethanol => 3 H2O + 2 NADP + Trichloroacetate
  Trichloroethanol, NADPH:oxygen oxidoreductase (RH-hydroxylating or -epoxidizing), rxn39787; KEGG R07107
H2O + Vernolic acid <=> 12,13-DHOA
  12(13)-EpOME hydrolase, rxn39788; dG'0 3.8 +/- 0.7 kcal/mol (eQuilibrator); KEGG R07121; MetaCyc RXN-12134; Rhea 44036, 44037, 44038, 44039
Dolichyl phosphate D-mannose + (GlcN)1(Ino(acyl)-P)1(Man)3(EtN)1(P)1 <=> Dolichyl phosphate + (GlcN)1(Ino(acyl)-P)1(Man)4(EtN)1(P)1
  unnamed reaction, rxn39789; KEGG R07129; not balanced as written (CPDFORMERROR)
2 UDP-N-acetylglucosamine + (Gal)2(GalNAc)1(GlcNAc)1 <=> 2 UDP + (Gal)2(GalNAc)1(GlcNAc)3
  unnamed reaction, rxn39790; KEGG R07131; not balanced as written (CPDFORMERROR)
NAD + D-threo-Aldose <=> NADH + H+ + D-threo-Aldono-1,5-lactone
  D-threo-aldose:NAD+ 1-oxidoreductase, rxn39791; KEGG R07148; Rhea 19645, 19646, 19647, 19648
O2 + Xylitol => H2O2 + alpha-D-Xylose
  xylitol:oxygen oxidoreductase, rxn39792; KEGG R07152; MetaCyc 1.1.3.41-RXN
A + (R)-2-Hydroxyacid <=> AH2 + 2-Oxo acid
  (2R)-hydroxy-carboxylate:acceptor oxidoreductase, rxn39793; KEGG R07155; not balanced as written (MI:H:-3/N:-1/R:-1|CI:-1)
H2O + RCHO + 2 Oxidizedferredoxin <=> Carboxylic acid + 2 H+ + 2 Reducedferredoxin
  aldehyde:ferredoxin oxidoreductase, rxn39794; KEGG R07158; not balanced as written (CI:-2)
H2O + Glyceraldehyde3-phosphate + 2 Oxidizedferredoxin <=> 3 H+ + 3-Phosphoglycerate + 2 Reducedferredoxin
  D-glyceraldehyde-3-phosphate:ferredoxin oxidoreductase, rxn39795; KEGG R07159; not balanced as written (CI:-2)
ROOH + 2 Thiol-containing reductant <=> H2O + Alcohol + R-S-S-R
  thiol-containing-reductant:hydroperoxide oxidoreductase, rxn39796; KEGG R07180
S-Adenosyl-L-methionine + tRNA adenine <=> S-Adenosyl-homocysteine + H+ + rRNA containing N6-methyladenine
  S-adenosyl-L-methionine:rRNA (adenine-N6-)-methyltransferase, rxn39797; KEGG R07232
Acetyl-CoA + Poly(sialoside) <=> CoA + Polysialic acid acetylated at O-9
  acetyl-CoA:polysialic-acid O-acetyltransferase, rxn39798; KEGG R07249
Malonyl-CoA + Anthocyanidin 3-O-beta-D-glucoside <=> CoA + Anthocyanidin 3-O-(6-O-malonyl-beta-D-glucoside)
  malonyl-CoA:anthocyanidin-3-O-beta-D-glucoside 6''-O-malonyltransferase, rxn39799; KEGG R07255; not balanced as written (MI:H:1/R:-1)
3-phosphoadenylylsulfate + Dermatan <=> Adenosine 3-5-bisphosphate + H+ + Dermatan 6'-sulfate
  3'-phosphoadenylyl-sulfate:dermatan 6'-sulfotransferase, rxn39803; KEGG R07288
NADPH + O2 + H+ + Glyceocarpin <=> 2 H2O + NADP + C15601
  2-dimethylallyl-(6aS,11aS)-3,6a,9-trihydroxypterocarpan,NADPH:oxygen oxidoreductase (cyclizing), rxn39805; KEGG R07356; not balanced as written (CPDFORMERROR)
NADH + H+ + C15602 <=> NAD + p-Hydroquinone
  NADH:quinone oxidoreductase, rxn39806; KEGG R07358; not balanced as written (CPDFORMERROR)
Reduced nicotinamide riboside + C15602 <=> N-Ribosylnicotinamide + p-Hydroquinone
  1-(beta-D-ribofuranosyl)-1,4-dihydronicotinamide:quinone oxidoreductase, rxn39807; KEGG R07361; not balanced as written (CPDFORMERROR)
O2 + Reduced flavoprotein + 6-Deoxocastasterone <=> H2O + Oxidized flavoprotein + 6alpha-Hydroxy-castasterone
  unnamed reaction, rxn39808; KEGG R07450; not balanced as written (CPDFORMERROR)
O2 + Reduced flavoprotein + 6alpha-Hydroxy-castasterone <=> 2 H2O + Oxidized flavoprotein + Castasterone
  unnamed reaction, rxn39809; KEGG R07451; not balanced as written (CPDFORMERROR)
2 O2 + 2 Reduced flavoprotein + 6-Deoxoteasterone <=> 3 H2O + 2 Oxidized flavoprotein + Teasterone
  unnamed reaction, rxn39810; KEGG R07455; not balanced as written (CPDFORMERROR)
2 O2 + 2 Reduced flavoprotein + 3-Dehydro-6-deoxoteasterone <=> 3 H2O + 2 Oxidized flavoprotein + 3-Dehydroteasterone
  unnamed reaction, rxn39811; KEGG R07457; not balanced as written (CPDFORMERROR)
2 O2 + 2 Reduced flavoprotein + 6-Deoxotyphasterol <=> 3 H2O + 2 Oxidized flavoprotein + Typhasterol
  unnamed reaction, rxn39812; KEGG R07458; not balanced as written (CPDFORMERROR)
delta5-Avenasterol => 2 H+ + 5-Dehydroavenasterol
  unnamed reaction, rxn39813; KEGG R07487; not balanced as written (CI:-2)
O2 + Reducedferredoxin + 2-Ketospirilloxanthin <=> H2O + Oxidizedferredoxin + 2,2'-Diketospirilloxanthin
  spirilloxanthin,reduced-ferredoxin:oxygen oxidoreductase (spirilloxanthin-2-one-forming), rxn39816; KEGG R07526; not balanced as written (CI:2)
NADH + O2 + H+ + alpha-Carotene => H2O + NAD + Zeinoxanthin
  alpha-carotene,NADH:oxygen 3-oxidoreductase, rxn39817; KEGG R07530
O2 + Zeinoxanthin + AH2 <=> H2O + Lutein + A
  Zeinoxanthin,hydrogen-donor:oxygen oxidoreductase (3'-hydroxylating), rxn39818; KEGG R07531; not balanced as written (MI:H:2/N:1/R:1)
S-Adenosyl-L-methionine + Chloroxanthin <=> S-Adenosyl-homocysteine + H+ + Methoxyneurosporene
  demethylspheroidene O-methyltransferase, rxn39819; KEGG R07533; MetaCyc RXN-10668
O2 + Reducedferredoxin + Spheroidene <=> H2O + Oxidizedferredoxin + Spheroidenone
  spheroidene,reduced-ferredoxin:oxygen oxidoreductase (spheroiden-2-one-forming), rxn39820; KEGG R07537; not balanced as written (CI:2)
NADH + O2 + H+ + Echinenone => H2O + NAD + 3-Hydroxyechinenone
  echinenone,NADH:oxygen 3'-oxidoreductase, rxn39821; KEGG R07561; MetaCyc RXN-16455
NADH + O2 + H+ + Canthaxanthin => H2O + NAD + Adonirubin
  canthaxanthin,NADH:oxygen 3-oxidoreductase, rxn39822; KEGG R07568
NADH + O2 + H+ + 3-Hydroxyechinenone => H2O + NAD + Adonixanthin
  3'-hydroxyechinenone,NADH:oxygen 3-oxidoreductase, rxn39823; KEGG R07569
NADH + O2 + H+ + Adonirubin => H2O + NAD + Astaxanthin
  phoenicoxanthin,NADH:oxygen 3'-oxidoreductase, rxn39824; KEGG R07572
2-Methyl-1-hydroxypropyl-TPP + Enzyme N6-(lipoyl)lysine <=> TPP + [Dihydrolipoyllysine-residue (2-methylpropanoyl)transferase] S-(2-methylpropanoyl)dihydrolipoyllysine
  unnamed reaction, rxn39826; KEGG R07600
3-Methyl-1-hydroxybutyl-TPP + Enzyme N6-(lipoyl)lysine <=> TPP + S-(3-Methylbutanoyl)-dihydrolipoamide-E
  unnamed reaction, rxn39827; KEGG R07602
2-Methyl-1-hydroxybutyl-TPP + Enzyme N6-(lipoyl)lysine <=> TPP + S-(2-Methylbutanoyl)-dihydrolipoamide-E
  unnamed reaction, rxn39828; KEGG R07604
UDP-N-acetyl-D-galactosamine + Sda antigen - related compound <=> UDP + Sda antigen
  unnamed reaction, rxn39830; KEGG R07609; not balanced as written (CPDFORMERROR)
UDP-N-acetyl-D-galactosamine + (GlcNAc)4(Man)3 <=> UDP + (GalNAc)1(GlcNAc)4(Man)3
  unnamed reaction, rxn39831; KEGG R07610; not balanced as written (CPDFORMERROR)
UDP-N-acetyl-D-galactosamine + (GalNAc)1(GlcNAc)4(Man)3 <=> UDP + (GalNAc)2(GlcNAc)4(Man)3
  unnamed reaction, rxn39832; KEGG R07611; not balanced as written (CPDFORMERROR)
UDP-N-acetyl-D-galactosamine + (Gal)1(GalNAc)1(GlcNAc)1(Ser/Thr)1 <=> UDP + (Gal)1(GalNAc)2(GlcNAc)1(Ser/Thr)1
  unnamed reaction, rxn39833; KEGG R07614; not balanced as written (CPDFORMERROR)
UDP-N-acetyl-D-galactosamine + (Gal)2(GlcNAc)2(S)2 <=> UDP + (Gal)2(GlcNAc)3(S)2
  unnamed reaction, rxn39834; KEGG R07615; not balanced as written (CPDFORMERROR)
UDP-N-acetyl-D-galactosamine + (Gal)2(GlcNAc)2(S)3 <=> UDP + (Gal)2(GlcNAc)3(S)3
  unnamed reaction, rxn39835; KEGG R07616; not balanced as written (CPDFORMERROR)
UDP-galactose + (Gal)1(GalNAc)1(GlcNAc)1(Ser/Thr)1 <=> UDP + (Gal)2(GalNAc)1(GlcNAc)1(Ser/Thr)1
  unnamed reaction, rxn39836; KEGG R07617; not balanced as written (CPDFORMERROR)
UDP-N-acetylglucosamine + (Man)1(Ser/Thr)1 <=> UDP + (GlcNAc)1(Man)1(Ser/Thr)1
  unnamed reaction, rxn39837; KEGG R07619; not balanced as written (CPDFORMERROR)
Protein serine + Dolichyl phosphate D-mannose <=> Dolichyl phosphate + (Man)1(Ser/Thr)1
  unnamed reaction, rxn39838; KEGG R07620; not balanced as written (CPDFORMERROR)
UDP-N-acetylglucosamine + (GlcNAc)1(Man)1(Ser/Thr)1 <=> UDP + (GlcNAc)2(Man)1(Ser/Thr)1
  unnamed reaction, rxn39839; KEGG R07621; not balanced as written (CPDFORMERROR)
UDP-N-acetylglucosamine + (GlcNAc)4(Man)3(Asn)1 <=> UDP + (GlcNAc)5(Man)3(Asn)1
  unnamed reaction, rxn39840; KEGG R07622; not balanced as written (CPDFORMERROR)
UDP-N-acetylglucosamine + (GlcNAc)4(Man)3(Asn)1 <=> UDP + (GlcNAc)5(Man)3(Asn)1
  unnamed reaction, rxn39841; KEGG R07623; not balanced as written (CPDFORMERROR)
UDP-N-acetylglucosamine + (GlcNAc)5(Man)3(Asn)1 <=> UDP + (GlcNAc)6(Man)3(Asn)1
  unnamed reaction, rxn39842; KEGG R07624; not balanced as written (CPDFORMERROR)
UDP-N-acetylglucosamine + (GlcNAc)5(Man)3(Asn)1 <=> UDP + (GlcNAc)6(Man)3(Asn)1
  unnamed reaction, rxn39843; KEGG R07625; not balanced as written (CPDFORMERROR)
UDP-galactose + (GalNAc)1(GlcNAc)1(Ser/Thr)1 <=> UDP + (Gal)1(GalNAc)1(GlcNAc)1(Ser/Thr)1
  unnamed reaction, rxn39844; KEGG R07628; not balanced as written (CPDFORMERROR)
D-Glucosaminylphosphatidylinositol <=> 6-(alpha-D-Glucosaminyl)-1D-myo-inositol 1,2-cyclic phosphate + 1,2-Diacyl-sn-glycerol
  6-(alpha-D-glucosaminyl)-1-phosphatidyl-1D-myo-inositol diacylglycerol-lyase (1,2-cyclic-phosphate-forming), rxn39846; KEGG R07635
3 O2 + 3 AH2 + 4,4'-Diaponeurosporene <=> 4 H2O + 3 A + 4,4'-Diaponeurosporenic acid
  4,4'-diaponeurosporene,AH2:oxygen 4-oxidoreductase, rxn39848; KEGG R07654; not balanced as written (MI:H:5/N:3/R:3|CI:-1)
O2 + H+ + Tosylate => Sulfate + p-Cresol
  unnamed reaction, rxn39849; KEGG R07663; not balanced as written (CI:-2)
O2 + H+ + 5-Sulfosalicylate => Sulfate + Gentisate
  unnamed reaction, rxn39850; KEGG R07686; not balanced as written (CI:-2)
O2 + 2 H+ + Phenylboronic acid => Phenol + Boric acid
  unnamed reaction, rxn39851; KEGG R07697; not balanced as written (CI:-2)
6-Hydroxydaidzein => 2,6,7,4'-Tetrahydroxyisoflavanone
  unnamed reaction, rxn39852; KEGG R07716; not balanced as written (MI:H:-3/O:-1|CI:-1)
NADPH + H+ + (-)-Medicarpin <=> NADP + (-)-Vestitol
  unnamed reaction, rxn39853; KEGG R07739; MetaCyc RXN-16255; also called medicarpin reductase
NADPH + O2 + H+ + Calycosin => 2 H2O + NADP + Pseudobaptigenin
  calycosin,NADPH:oxygen oxidoreductase (methylenedioxy-bridge-forming), rxn39854; KEGG R07745
NADPH + 2 H+ + 2',7-Dihydroxy-4',5'-methylenedioxyisoflavone <=> NADP + (+)-Sophorol
  (+)-sophorol:NADP+ oxidoreductase, rxn39855; KEGG R07747
2 S-Adenosyl-L-methionine + Protein N6-(octanoyl)lysine + 2 S-donor <=> 2 L-Methionine + 2 5'-Deoxyadenosine + Protein N6-(lipoyl)lysine
  protein N6-(octanoyl)lysine:sulfur sulfurtransferase, rxn39856; KEGG R07767; not balanced as written (CPDFORMERROR)
2 S-Adenosyl-L-methionine + Octanoyl-ACP + 2 S-donor <=> 2 L-Methionine + 2 5'-Deoxyadenosine + Lipoyl-ACP
  octanoyl-[acp]:sulfur sulfurtransferase, rxn39857; KEGG R07768; not balanced as written (CPDFORMERROR)
Cinnamoyl-CoA + PLCT <=> (E)-Cinnamate + (R)-Phenyllactyl-CoA
  (E)-cinnamoyl-CoA:(R)-phenyllactate CoA-transferase, rxn39862; KEGG R07796; Rhea 15601, 15602, 15603, 15604
NADH + O2 + H+ + 9-Fluorenone => NAD + 1-Hydro-1,1a-dihydroxy-9-fluorenone
  unnamed reaction, rxn39863; KEGG R07799; MetaCyc RXN-2501
H2O <=> (Gal)3(GlcNAc)2(S)3
  keratan sulfate 1,4-beta-D-galactanohydrolase, rxn39864; KEGG R07805; not balanced as written (CPDFORMERROR)
H2O + (Gal)3(GlcNAc)2(S)3 <=> Sulfate + (Gal)3(GlcNAc)2(S)2
  N-acetyl-D-galactosamine 6-sulfate 6-sulfohydrolase, rxn39865; KEGG R07806; not balanced as written (CPDFORMERROR)
H2O + (Gal)2(GlcNAc)2(S)2 <=> Sulfate + (Gal)2(GlcNAc)2(S)1
  N-acetyl-D-glucosamine-6-sulfate 6-sulfohydrolase, rxn39866; KEGG R07808; not balanced as written (CPDFORMERROR)
H2O <=> (GlcA)2(GlcN)1(GlcNAc)1(LIdoA)1(S)4
  unnamed reaction, rxn39867; KEGG R07811; not balanced as written (CPDFORMERROR)
H2O + (GlcA)2(GlcN)1(GlcNAc)1(LIdoA)1(S)4 <=> Sulfate + (GlcA)2(GlcN)1(GlcNAc)1(LIdoA)1(S)3
  L-iduronate-2-sulfate 2-sulfohydrolase, rxn39868; KEGG R07812; not balanced as written (CPDFORMERROR)
H2O + (GlcA)2(GlcN)1(GlcNAc)1(LIdoA)1(S)3 <=> L-Iduronic acid + (GlcA)2(GlcN)1(GlcNAc)1(S)3
  unnamed reaction, rxn39869; KEGG R07813; not balanced as written (CPDFORMERROR)
H2O + (GlcA)2(GlcN)1(GlcNAc)1(S)3 <=> Sulfate + (GlcA)2(GlcN)1(GlcNAc)1(S)2
  unnamed reaction, rxn39870; KEGG R07814; not balanced as written (CPDFORMERROR)
H2O + (GlcA)2(GlcNAc)1(S)2 <=> Sulfate + (GlcA)2(GlcNAc)1(S)1
  unnamed reaction, rxn39871; KEGG R07817; not balanced as written (CPDFORMERROR)
H2O + (GlcA)2(GlcNAc)1(S)1 <=> Glucuronate + (GlcA)1(GlcNAc)1(S)1
  unnamed reaction, rxn39872; KEGG R07818; not balanced as written (CPDFORMERROR)
H2O + (GlcA)1(GlcNAc)1(S)1 <=> Sulfate + (GlcA)1(GlcNAc)1
  N-acetyl-D-glucosamine-6-sulfate 6-sulfohydrolase, rxn39873; KEGG R07819; not balanced as written (CPDFORMERROR)
H2O <=> (GalNAc)2(GlcA)1(LIdoA)1(S)3
  unnamed reaction, rxn39874; KEGG R07820; not balanced as written (CPDFORMERROR)
H2O + (GalNAc)2(GlcA)1(LIdoA)1(S)3 <=> Sulfate + (GalNAc)2(GlcA)1(LIdoA)1(S)2
  L-iduronate-2-sulfate 2-sulfohydrolase, rxn39875; KEGG R07821; not balanced as written (CPDFORMERROR)
H2O + (GalNAc)2(GlcA)1(LIdoA)1(S)2 <=> L-Iduronic acid + (GalNAc)2(GlcA)1(S)2
  unnamed reaction, rxn39876; KEGG R07822; not balanced as written (CPDFORMERROR)
H2O + (GalNAc)2(GlcA)1(S)2 <=> Sulfate + (GalNAc)2(GlcA)1(S)1
  N-acetyl-D-galactosamine-4-sulfate 4-sulfohydrolase, rxn39877; KEGG R07823; not balanced as written (CPDFORMERROR)
H2O + (GalNAc)2(GlcA)1(S)1 <=> Chondroitin 4-sulfate + GalNAc
  unnamed reaction, rxn39878; KEGG R07824; not balanced as written (CPDFORMERROR)
H2O + (GalNAc)2(GlcA)1(S)2 <=> Chondroitin 4-sulfate + N-Acetylgalactosamine 4-sulfate
  unnamed reaction, rxn39879; KEGG R07825; not balanced as written (CPDFORMERROR)
2 H2O + Benzyl cyanide => NH3 + Phenylacetic acid
  phenylacetonitrile aminohydrolase, rxn39880; KEGG R07855
H2O + Caffeine + Q <=> QH2 + 1,3,7-Trimethyluric acid
  caffeine:ubiquinone oxidoreductase, rxn39881; KEGG R07980
UDP-glucose + Eriodictyol chalcone => UDP + H+ + PHC 4'-O-glucoside
  UDP-alpha-D-glucose:2',3,4,4',6'-pentahydroxychalcone 4'-O-beta-D-glucosyltransferase, rxn39883; dG'0 -18.4 +/- 0.5 kcal/mol (eQuilibrator); KEGG R08007
Glucarate => H2O + 2-Dehydro-3-deoxy-D-glucarate
  D-glucarate hydro-lyase, rxn39884; dG'0 -8.6 +/- 0.3 kcal/mol (eQuilibrator); KEGG R08056
Phosphatidylethanolamine + (GlcN)1(Ino(acyl)-P)1(Man)3(EtN)1(P)1 <=> 1,2-Diacyl-sn-glycerol + (GlcN)1(Ino(acyl)-P)1(Man)3(EtN)2(P)2
  unnamed reaction, rxn39885; KEGG R08107; not balanced as written (CPDFORMERROR)
NAD + (-)threo-iso(homo)2citrate <=> NADH + CO2 + 2-Oxopimelate
  (-)-threo-iso(homo)2-citrate:NAD+ oxidoreductase (decarboxylating), rxn39886; KEGG R08214; MetaCyc R214-RXN; Rhea 68404, 68405, 68406, 68407
NAD + (-)threo-iso(homo)3citrate <=> NADH + CO2 + 2-Oxosuberate
  (-)-threo-iso(homo)3-citrate:NAD+ oxidoreductase (decarboxylating), rxn39887; KEGG R08215; MetaCyc R218-RXN; Rhea 68408, 68409, 68410, 68411
H2O + Selenophosphate + O-Phosphoseryl-tRNA(Sec) <=> 2 Phosphate + L-Selenocysteinyl-tRNA(Sec)
  selenophosphate:O-phospho-L-seryl-tRNA(Sec) selenium transferase, rxn39888; KEGG R08224
2 H+ + Azathioprine <=> Thiopurine + 1-Methyl-4-nitroimidazole
  unnamed reaction, rxn39889; KEGG R08234; not balanced as written (CI:-2)
2 H2O + 2 O2 + Thiopurine => 2 H2O2 + 6-Thiourate
  6-mercaptopurin:oxygen oxidoreductase, rxn39890; KEGG R08235
PRPP + Thiopurine <=> PPi + H+ + 6-Thioinosine 5'-monophosphate
  6-thioinosine 5'-monophosphate:diphosphate phospho-D-ribosyltransferase, rxn39891; KEGG R08237
PRPP + Thiopurine S-methylether <=> PPi + 6-Methylthioinosine-5'-monophosphate
  6-methylthiopurine 5'-monophosphate ribonucleotide:diphosphate phospho-D-ribosyltransferase, rxn39892; dG'0 -6.5 +/- 0.6 kcal/mol (eQuilibrator); KEGG R08238
Methadone => 2-Ethylidene-1,5-dimethyl-3,3-diphenylpyrrolidine
  unnamed reaction, rxn39893; KEGG R08339; not balanced as written (MI:C:-1/H:-4/O:-1)
2-Ethylidene-1,5-dimethyl-3,3-diphenylpyrrolidine => EMDP
  unnamed reaction, rxn39894; KEGG R08340; not balanced as written (MI:C:-1/H:-3|CI:-1)
Acetyl-CoA + N-Hydroxyarylamine <=> CoA + N-Acetoxyarylamine
  Acetyl-CoA:N-hydroxyarylamine O-acetyltransferase, rxn39896; KEGG R08386; not balanced as written (CPDFORMERROR)
H2O + Retinyl ester <=> 11-cis-Retinol + Fatty acid
  all-trans-retinyl ester acylhydrolase, 11-cis-retinol forming, rxn39897; KEGG R08388
Isopentenyldiphosphate + poly-cis-Polyprenyl diphosphate <=> PPi + poly-cis-Polyprenyl diphosphate longer by one C5 unit
  poly-cis-polyprenyl-diphosphate:isopentenyl-diphosphate polyprenyl-cis-transferase, rxn39898; KEGG R08400
Ginkgolide A => Copalyl diphosphate
  unnamed reaction, rxn39899; KEGG R08402; not balanced as written (MI:H:-9/O:2/P:-2|CI:3)
Tropine + (R)-Phenyllactyl-CoA <=> CoA + Littorine
  (R)-phenyllactyl-CoA:tropine O-phenyllactyltransferase, rxn39900; dG'0 0.2 +/- 0.6 kcal/mol (eQuilibrator); KEGG R08432; MetaCyc RXN-8254
GABA + Vanillin <=> 4-Oxobutanoate + Vanillylamine
  vanillylamine:succinate-semialdehyde aminotransferase, rxn39901; dG'0 1.3 +/- 0.6 kcal/mol (eQuilibrator); KEGG R08461
(-)-Norephedrine => 2 H+ + Cathinone
  unnamed reaction, rxn39902; dG'0 -7.3 +/- 0.5 kcal/mol (eQuilibrator); KEGG R08466; not balanced as written (CI:-2)
S-Adenosyl-L-methionine + (-)-Norephedrine <=> S-Adenosyl-homocysteine + H+ + Ephedrine
  S-Adenosyl-L-methionine:norephedrine N-methyltransferase, rxn39903; KEGG R08467; MetaCyc RXN-9341
I2 + Thyroglobulin L-tyrosine <=> H+ + I- + Thyroglobulin 3-Iodotyrosine
  unnamed reaction, rxn39906; KEGG R08520
I2 + Thyroglobulin 3-Iodotyrosine <=> H+ + I- + Thyroglobulin 3,5-diiodotyrosine
  unnamed reaction, rxn39907; KEGG R08521
UDP-glucose + Sinapate => UDP + H+ + 1-Sinapoyl-D-glucose
  UDPglucose:sinapate 4-O-beta-D-glucosyltransferase, rxn39908; dG'0 -18.5 +/- 0.6 kcal/mol (eQuilibrator); KEGG R08533; Rhea 57456, 57457, 57458, 57459
CoA + 3MOP + 2 Oxidizedferredoxin <=> CO2 + H+ + 2 Reducedferredoxin + (S)-2-Methylbutanoyl-CoA
  (S)-3-methyl-2-oxopentanoate:ferredoxin oxidoreductase (decarboxylating; CoA-2-methylbutanoylating), rxn39909; KEGG R08567; not balanced as written (CI:-2)
H2S + O-Phosphoseryl-tRNA(Cys) <=> Phosphate + L-Cysteinyl-tRNA(Cys)
  O-phospho-L-seryl-tRNACys:hydrogen sulfide 2-aminopropanoate transferase, rxn39910; KEGG R08577; not balanced as written (MI:C:5/H:5/N:5/R:-1|CI:1)
dTDP-4-amino-4,6-dideoxy-D-glucose => NH3 + dTDP-3-oxo-4,6-dideoxy-alpha-D-glucose
  dTDP-4-amino-4,6-dideoxy-D-glucose ammonia-lyase (dTDP-3-oxo-4,6-dideoxy-D-glucose-forming), rxn39911; dG'0 -6.3 +/- 0.6 kcal/mol (eQuilibrator); KEGG R08583
dTDP-L-ristosamine => dTDP 1-ester with 2,6-dideoxy-L-erythro-hexopyranos-3-ulose
  TDP-3-keto-6-deoxyhexose 3-aminotransaminase, rxn39913; KEGG R08594; not balanced as written (MI:H:4/N:1/O:-1|CI:1)
dTDP-L-megosamine => dTDP-L-ristosamine
  dTDP-3-aminohexose N,N-dimethyltransferase (dTDP-L-megosamine-forming), rxn39914; KEGG R08595; not balanced as written (MI:C:2/H:4)
dTDP-4-oxo-2,6-dideoxy-alpha-D-glucose <=> dTDP-4-oxo-2,6-dideoxy-L-mannose
  dTDP-4-oxo-2,6-dideoxy-D-glucose 3,5-epimerase, rxn39915; dG'0 0.0 +/- 0.0 kcal/mol (eQuilibrator); KEGG R08597
GDP-mannose + (GlcNAc)2(Man)8(Asn)1 <=> GDP + (GlcNAc)2(Man)9(Asn)1
  unnamed reaction, rxn39916; KEGG R08599; not balanced as written (CPDFORMERROR)
L-Cystathionine <=> L-Cysteine + 2-Aminobut-2-enoate
  L-cystathionine cysteine-lyase, rxn39917; KEGG R08632; MetaCyc RXN-14048
Polymannuronate <=> Alginate
  Poly(beta-D-mannuronate) C5-epimerase, rxn39918; KEGG R08693
H2O + (GlcNAc)1(Man)3 <=> D-Mannose + (GlcNAc)1(Man)2
  unnamed reaction, rxn39919; KEGG R08717; not balanced as written (CPDFORMERROR)
A + 2 1,2-Benzoquinone monoimine <=> Isophenoxazine + AH2
  6-iminocyclohexa-2,4-dienone oxidoreductase (dimerizing), rxn39920; KEGG R08763; not balanced as written (MI:H:-2/N:-1/R:-1)
ATP + 1D-1-Guanidino-3-amino-1,3-dideoxy-scyllo-inositol <=> ADP + H+ + 1D-1-Guanidino-3-amino-1,3-dideoxy-scyllo-inositol 6-phosphate
  ATP:1D-1-guanidino-3-amino-1,3-dideoxy-scyllo-inositol 6-phosphotransferase, rxn39922; dG'0 0.3 +/- 0.4 kcal/mol (eQuilibrator); KEGG R08844; MetaCyc RXN-11098
ATP + N-Acetyl-D-chondrosamine <=> ADP + H+ + N-Acetyl-D-galactosamine 1-phosphate
  ATP:N-acetyl-D-galactosamine 1-phosphotransferase, rxn39925; dG'0 -1.1 +/- 0.4 kcal/mol (eQuilibrator); KEGG R08967; Rhea 12617, 12618, 12619, 12620
Ceramide + Lecithin <=> Sphingomyelin + 1,2-Diacyl-sn-glycerol
  ceramide:phosphatidylcholine cholinephosphotransferase, rxn39927; KEGG R08969
H2O + NADH + O2 + TCE => NAD + Glyoxalate + 3 H+ + 3 Cl-
  trichloroethene,NADH:oxygen oxidoreductase (glyoxylate-forming), rxn39929; KEGG R09151
2 H2O + NADH + O2 + TCE => NAD + 2 Formate + 4 H+ + 3 Cl-
  trichloroethene,NADH:oxygen oxidoreductase (formate-forming), rxn39930; KEGG R09152
O2 + AH2 + Chloroethane <=> H2O + Acetaldehyde + Cl- + A
  chloroethane,donor:oxygen oxidoreductase (dechlorinating, acetaldehyde-forming), rxn39931; KEGG R09156; not balanced as written (MI:H:1/N:1/R:1|CI:-1)
H2O + 4-Carboxy-2-hydroxy-6-methoxy-6-oxohexa-2,4-dienoate => H+ + Methanol + 4-Oxalomesaconate
  4-carboxy-2-hydroxy-6-methoxy-6-oxohexa-2,4-dienoate acylhydrolase, rxn39934; KEGG R09273
UDP-xylose + (Glc)1(Ser)1 <=> UDP + (Glc)1(Xyl)1(Ser)1
  unnamed reaction, rxn39935; KEGG R09290; not balanced as written (CPDFORMERROR)
GDP-L-fucose + Protein serine <=> GDP + (LFuc)1(Ser/Thr)1
  GDP-beta-L-fucose:polypeptide O-alpha-L-fucosyltransferase, rxn39936; KEGG R09295; not balanced as written (CPDFORMERROR)
UDP-N-acetylglucosamine + (LFuc)1(Ser/Thr)1 <=> UDP + (GlcNAc)1(LFuc)1(Ser/Thr)1
  UDP-D-GlcNAc:O-L-fucosylpeptide 3-beta-N-acetyl-D-glucosaminyltransferase, rxn39937; KEGG R09296; not balanced as written (CPDFORMERROR)
CMP-N-acetylneuraminate + (Gal)1(GlcNAc)1(LFuc)1(Ser/Thr)1 <=> CMP + (Gal)1(GlcNAc)1(LFuc)1(Neu5Ac)1(Ser/Thr)1
  CMP-N-acetylneuraminate:beta-D-galactosyl-(1->4)-N-acetyl-D-glucosaminyl-glycoprotein alpha-(2->3)-N-acetylneuraminyltransferase, rxn39938; KEGG R09297; not balanced as written (CPDFORMERROR)
CMP-N-acetylneuraminate + (Gal)1(GlcNAc)1(LFuc)1(Ser/Thr)1 <=> CMP + (Gal)1(GlcNAc)1(LFuc)1(Neu5Ac)1(Ser/Thr)1
  CMP-N-acetylneuraminate:beta-D-galactosyl-(1->4)-N-acetyl-beta-D-glucosamine alpha-(2->6)-N-acetylneuraminyltransferase, rxn39939; KEGG R09298; not balanced as written (CPDFORMERROR)
UDP-galactose + (GlcNAc)1(LFuc)1(Ser/Thr)1 <=> UDP + (Gal)1(GlcNAc)1(LFuc)1(Ser/Thr)1
  unnamed reaction, rxn39940; KEGG R09299; not balanced as written (CPDFORMERROR)
GDP-mannose + (Man)1(Ser/Thr)1 <=> GDP + (Man)2(Ser/Thr)1
  unnamed reaction, rxn39941; KEGG R09300; not balanced as written (CPDFORMERROR)
GDP-mannose + (Man)2(Ser/Thr)1 <=> GDP + (Man)3(Ser/Thr)1
  unnamed reaction, rxn39942; KEGG R09301; not balanced as written (CPDFORMERROR)
GDP-mannose + (Man)3(Ser/Thr)1 <=> GDP + (Man)4(Ser/Thr)1
  unnamed reaction, rxn39943; KEGG R09302; not balanced as written (CPDFORMERROR)
GDP-mannose + (Man)4(Ser/Thr)1 <=> GDP + (Man)5(Ser/Thr)1
  unnamed reaction, rxn39944; KEGG R09303; not balanced as written (CPDFORMERROR)
UDP-N-acetylglucosamine + Protein serine <=> UDP + (GlcNAc)1(Ser/Thr)1
  unnamed reaction, rxn39945; KEGG R09304; not balanced as written (CPDFORMERROR)
UDP-glucose + Protein serine <=> UDP + (Glc)1(Ser)1
  unnamed reaction, rxn39946; KEGG R09315; not balanced as written (CPDFORMERROR)
UDP-glucose + (LFuc)1(Ser/Thr)1 <=> UDP + (Glc)1(LFuc)1(Ser/Thr)1
  unnamed reaction, rxn39947; KEGG R09316; not balanced as written (CPDFORMERROR)
CoA + CO2 + H+ + Reducedferredoxin + Methylcorrinoid <=> H2O + Acetyl-CoA + Oxidizedferredoxin + Corrinoid
  unnamed reaction, rxn39948; KEGG R09317
GDP-L-fucose + (GlcNAc)4(Man)3(Xyl)1(Asn)1 <=> GDP + (GlcNAc)4(LFuc)1(Man)3(Xyl)1(Asn)1
  unnamed reaction, rxn39949; KEGG R09318; not balanced as written (CPDFORMERROR)
GDP-L-fucose + (GlcNAc)3(Man)3(Asn)1 <=> GDP + (GlcNAc)3(LFuc)1(Man)3(Asn)1
  unnamed reaction, rxn39950; KEGG R09319; not balanced as written (CPDFORMERROR)
UDP-galactose + (GlcNAc)3(LFuc)1(Man)3(Asn)1 <=> UDP + (Gal)1(GlcNAc)3(LFuc)1(Man)3(Asn)1
  unnamed reaction, rxn39951; KEGG R09320; not balanced as written (CPDFORMERROR)
H2O + (Gal)1(GlcNAc)3(LFuc)1(Man)3(Asn)1 <=> N-Acetyl-D-glucosamine + (Gal)1(GlcNAc)2(LFuc)1(Man)3(Asn)1
  unnamed reaction, rxn39952; KEGG R09323; not balanced as written (CPDFORMERROR)
GDP-L-fucose + (Gal)1(GlcNAc)2(LFuc)1(Man)3(Asn)1 <=> GDP + (Gal)1(GlcNAc)2(LFuc)2(Man)3(Asn)1
  unnamed reaction, rxn39953; KEGG R09324; not balanced as written (CPDFORMERROR)
S-Adenosyl-L-methionine + Malonyl-acyl-carrierprotein- <=> S-Adenosyl-homocysteine + Malonyl-CoA methyl ester
  S-adenosyl-L-methionine:malonyl-[acyl-carrier protein] O-methyltransferase, rxn39955; KEGG R09543; Rhea 17105, 17106, 17107, 17108; not balanced as written (MI:C:10/H:9/N:5/O:9/P:2/R:-1|CI:-3)
UDP-galactose + Ceramidetrihexoside <=> UDP + H+ + D-Galactosyl-1,4-N-acetyl-beta-D-glucosaminyl-1,3-beta-D-galactosyl- 1,4-beta-D-glucosylceramide
  UDP-alpha-D-galactose:N-acetyl-beta-D-glucosaminyl-(1->3)-beta-D-galactosyl-(1->4)-beta-D-glucosyl-(1<->1)-ceramide 4-beta-D-galactosyltransferase, rxn39956; KEGG R09755
Sedoheptulose7-phosphate <=> D-glycero-D-manno-Heptose 7-phosphate
  D-glycero-D-manno-heptose 7-phosphate aldose-ketose-isomerase, rxn39958; dG'0 0.6 +/- 0.6 kcal/mol (eQuilibrator); KEGG R09768
Starch <=> TRHL
  unnamed reaction, rxn39960; KEGG R09995; not balanced as written (MI:H:2/O:1/R:-2)
CoM + Methylcorrinoid <=> H+ + Methyl CoM + Corrinoid
  [methyl-Co(III) corrinoid protein]:coenzyme M methyltransferase, rxn39962; KEGG R10000
MTTL + Corrinoid <=> H2S + Methylcorrinoid
  methanethiol:[Co(I) corrinoid protein] Co-methyltransferase, rxn39963; KEGG R10001
ATP + L-Lysine + (2R,3R)-3-methylornithine <=> Products of ATP breakdown + (2R,3R)-3-methylornithinyl-N6-lysine
  unnamed reaction, rxn39966; KEGG R10011; not balanced as written (CPDFORMERROR)